MNXR112163: acetyl-CoA:9-methylthio-2-oxononanoate C-acetyltransferase (thioester-hydrolysing, carboxymethyl-forming)

Reaction: acetyl-CoA + 2-Oxo-9-methylthiononanoic acid + H2O = 2-(7'-Methylthio)heptylmalic acid + CoA
Mass and charge balanced.
Compounds:
- acetyl-CoA (MNXM1104266; chebi:57288), C23H34N7O17P3S, charge -4, SMILES CC(=O)SCCNC(=O)CCNC(=O)[C@H](O)C(C)(C)COP(=O)([O-])OP(=O)([O-])OC[C@H]1O[C@@H](N2C=NC3=C2N=CN=C3N)[C@H](O)[C@@H]1OP(=O)([O-])[O-]
- 2-Oxo-9-methylthiononanoic acid (MNXM3822; chebi:80974), C10H18O3S, charge 0, SMILES CSCCCCCCCC(=O)C(=O)O
- H2O (WATER; mnx:WATER), H2O, charge 0, SMILES [H]O[H]
- 2-(7'-Methylthio)heptylmalic acid (MNXM5450; chebi:80975), C12H22O5S, charge 0, SMILES CSCCCCCCCC(O)(CC(=O)O)C(=O)O
- CoA (MNXM727276; chebi:57287), C21H32N7O16P3S, charge -4, SMILES CC(C)(COP(=O)([O-])OP(=O)([O-])OC[C@H]1O[C@@H](N2C=NC3=C2N=CN=C3N)[C@H](O)[C@@H]1OP(=O)([O-])[O-])[C@@H](O)C(=O)NCCC(=O)NCCS
EC numbers: 2.3.3.-; 2.3.3.17 (methylthioalkylmalate synthase)

The same reaction in each source database:
- KEGG R08644 (acetyl-CoA:9-methylthio-2-oxononanoate C-acetyltransferase (thioester-hydrolysing, carboxymethyl-forming)): 2-Oxo-9-methylthiononanoic acid + Acetyl-CoA + H2O <=> 2-(7'-Methylthio)heptylmalic acid + CoA
- MetaCyc RXNQT-4175: 9-(methylsulfanyl)-2-oxononanoate + acetyl-CoA + H2O => H+ + 2-[(7'-methylsulfanyl)heptyl]malate + coenzyme A
- ModelSEED rxn14102 (acetyl-CoA:9-methylthio-2-oxononanoate C-acetyltransferase (thioester-hydrolysing, carboxymethyl-forming); R08644; acetyl-CoA:9-methylthio-2-oxononanoate C-acetyltransferase(thioester-hydrolysing, carboxymethyl-forming)): H2O + Acetyl-CoA + 9-Methylthio-2-nonanoic acid = CoA + H+ + 2-(7'-Methylthio)heptylmalate
- ModelSEED rxn28911 (RXNQT-4175.d; acetyl-CoA:9-methylthio-2-oxononanoate C-acetyltransferase (thioester-hydrolysing, carboxymethyl-forming); acetyl-CoA:9-methylthio-2-oxononanoate C-acetyltransferase(thioester-hydrolysing, carboxymethyl-forming)): H2O + Acetyl-CoA + 9-Methylthio-2-nonanoic acid = CoA + H+ + 2-(7'-Methylthio)heptylmalate
